# Mitophagy - yeast
KEGG reference pathway map04139
Class: Cellular Processes > Transport and catabolism

Mitophagy, which refers to the selective elimination of impaired or excessive mitochondria, is considered to be the main mechanism for mitochondria quality and quantity control. In yeast, oxidative stress or inhibition of TOR induces expression of Agt32, the indispensable mitochondrial outer membrane receptor. Direct phosphorylation of Atg32 by CK2 triggers mitophagy, and two mitogen-activated protein kinase (MAPK) signal transduction pathways are also important in this process. Atg11 is an adaptor protein for selective autophagy, and recruits the cargo to the phagophore assembly site (PAS), where the autophagosome is generated. Then Atg32-Atg8 interaction enhances the formation of the autophagosome surrounding the mitochondria, which finally fuses with vacuoles for degradation. Atg32-Atg11 interaction may also be regulated by Yme1-mediated processing of Atg32, as well as by mitochondrial fission machinery. Some factors have been suggested to positively or negatively regulate the mitophagy via different mechanisms, including Atg1, Atg33, Mss4, Fmc1, Mdm38, Mip1, and Ubp3-Bre5 deubiquitination complex.

Interactions and regulation:
- Key: -> activation, -| inhibition, => induced expression, =| repressed expression, --- binding, -+- dissociation, ..> indirect effect, -/- lost interaction, ... state change.
- Sirolimus (JAN/USAN/INN) is linked to MTOR (relation type not given)
- MTOR -> the complex of SNRPD3 + SIN3A + UME6
- the complex of SNRPD3 + SIN3A + UME6 => ATG32
- WSC -> PRKCA (indirect effect)
- PRKCA -> BCK1 (phosphorylation)
- BCK1 -> MKK1_2 (phosphorylation)
- MKK1_2 -> MAPK7 (phosphorylation)
- MAPK7 -> ATG32 (indirect effect)
- SLN1 -| SSK1 (indirect effect)
- SSK1 -> PBS2 (indirect effect)
- PBS2 -> P38 (phosphorylation)
- P38 -> CSNK2A/CSNK2B (indirect effect)
- CSNK2A/CSNK2B -> ATG32 (phosphorylation)
- YME1L1 -> ATG32
- ATG32 -> GABARAP
- FIS1 -> DNM1L
- DNM1L -> ATG11
- the complex of MDM34 + MDM10 + MDM12 + MMM1 -> DNM1L

Orthologs on the map:
- 1-phosphatidylinositol-4-phosphate 5-kinase (PIP5K, K00889) [EC 2.7.1.68]: human PIP5K1C, PIP5K1A, PIP5K1B; budding yeast MSS4
- DNA polymerase gamma 1 (POLG, K02332) [EC 2.7.7.7]: human POLG; budding yeast MIP1
- classical protein kinase C alpha type (PRKCA, K02677) [EC 2.7.11.13]: human PRKCA, PRKCB, PRKCG; budding yeast PKC1
- casein kinase II subunit alpha (CSNK2A, K03097) [EC 2.7.11.1]: human CSNK2A1, CSNK2A2, CSNK2A3; budding yeast CKA1, CKA2
- casein kinase II subunit beta (CSNK2B, K03115): human CSNK2B; budding yeast CKB1, CKB2
- p38 MAP kinase (P38, K04441) [EC 2.7.11.24]: human MAPK14, MAPK11, MAPK13, MAPK12; budding yeast HOG1
- mitogen-activated protein kinase 7 (MAPK7, K04464) [EC 2.7.11.24]: human MAPK7; budding yeast SLT2
- serine/threonine-protein kinase mTOR (MTOR, FRAP, K07203) [EC 2.7.11.1]: human MTOR; budding yeast TOR1, TOR2
- serine/threonine-protein kinase ULK2 (ULK2, ATG1, K08269) [EC 2.7.11.1]: human ULK3, ULK1, ULK2; budding yeast ATG1
- mitogen-activated protein kinase kinase (MKK1_2, K08294) [EC 2.7.12.2]: budding yeast MKK1, MKK2
- autophagy-related protein 11 (ATG11, K08330): budding yeast ATG11
- GABA(A) receptor-associated protein (GABARAP, ATG8, K08341): human GABARAP, GABARAPL2, GABARAPL1; budding yeast ATG8
- ATP-dependent metalloprotease (YME1L1, YME1, K08955) [EC 3.4.24.-]: human YME1L1; budding yeast YME1
- transcriptional regulatory protein UME6 (UME6, K09243): budding yeast UME6
- small nuclear ribonucleoprotein D3 (SNRPD3, SMD3, K11088): human SNRPD3; budding yeast SMD3
- mitogen-activated protein kinase kinase (PBS2, K11227) [EC 2.7.12.2]: budding yeast PBS2
- mitogen-activated protein kinase kinase kinase (BCK1, K11229) [EC 2.7.11.25]: budding yeast BCK1
- osomolarity two-component system, sensor histidine kinase SLN1 (SLN1, K11231) [EC 2.7.13.3]: budding yeast SLN1
- osomolarity two-component system, response regulator SSK1 (SSK1, K11233): budding yeast SSK1
- cell wall integrity and stress response component (WSC, K11244): budding yeast WSC2, WSC3, SLG1
- paired amphipathic helix protein Sin3a (SIN3A, K11644): human SIN3A; budding yeast SIN3
- ubiquitin carboxyl-terminal hydrolase 10 (USP10, UBP3, K11841) [EC 3.4.19.12]: human USP10; budding yeast UBP3
- dynamin 1-like protein (DNM1L, DNM1, K17065) [EC 3.6.5.5]: human DNM1L; budding yeast DNM1
- maintenance of mitochondrial morphology protein 1 (MMM1, K17764): budding yeast MMM1
- mitochondrial distribution and morphology protein 12 (MDM12, K17765): budding yeast MDM12
- mitochondrial distribution and morphology protein 10 (MDM10, K17774): budding yeast MDM10
- mitochondrial distribution and morphology protein 34 (MDM34, MMM2, K17775): budding yeast MDM34
- mitochondrial proton/calcium exchanger protein (LETM1, MDM38, K17800): human LETM1; budding yeast MDM38, YLH47
- mitochondrial fission 1 protein (FIS1, TTC11, K17969): human FIS1; budding yeast FIS1
- autophagy-related protein 32 (ATG32, K17984): budding yeast ATG32
- ATP synthase assembly factor FMC1, mitochondrial (FMC1, K18191): budding yeast FMC1
- protein phosphatase PTC6 (PTC6, AUP1, K19708) [EC 3.1.3.16, 3.1.3.43]: budding yeast PTC6
- autophagy-related protein 33 (ATG33, K19717): budding yeast ATG33
- UBP3-associated protein BRE5 (BRE5, K19718): budding yeast BRE5

Related pathways:
- MAPK signaling pathway - yeast (map04011)
- Autophagy - yeast (map04138)

Cross-references:
- GO: 0000422

References:
- Kanki T et al. Mitophagy in yeast: Molecular mechanisms and physiological role. Biochim Biophys Acta 1853:2756-65 (2015) doi:10.1016/j.bbamcr.2015.01.005
- Muller M et al. Mitophagy and mitochondrial dynamics in Saccharomyces cerevisiae. Biochim Biophys Acta 1853:2766-74 (2015) doi:10.1016/j.bbamcr.2015.02.024
- Okamoto K et al. Mitochondria-anchored receptor Atg32 mediates degradation of mitochondria via selective autophagy. Dev Cell 17:87-97 (2009) doi:10.1016/j.devcel.2009.06.013
- Kanki T et al. Atg32 is a mitochondrial protein that confers selectivity during mitophagy. Dev Cell 17:98-109 (2009) doi:10.1016/j.devcel.2009.06.014
- Mao K et al. Two MAPK-signaling pathways are required for mitophagy in Saccharomyces cerevisiae. J Cell Biol 193:755-67 (2011) doi:10.1083/jcb.201102092
- Aoki Y et al. Phosphorylation of Serine 114 on Atg32 mediates mitophagy. Mol Biol Cell 22:3206-17 (2011) doi:10.1091/mbc.E11-02-0145
- Kanki T et al. Casein kinase 2 is essential for mitophagy. EMBO Rep 14:788-94 (2013) doi:10.1038/embor.2013.114
- Kondo-Okamoto N et al. Autophagy-related protein 32 acts as autophagic degron and directly initiates mitophagy. J Biol Chem 287:10631-8 (2012) doi:10.1074/jbc.M111.299917
- Mao K et al. The scaffold protein Atg11 recruits fission machinery to drive selective mitochondria degradation by autophagy. Dev Cell 26:9-18 (2013) doi:10.1016/j.devcel.2013.05.024
- Wang K et al. Proteolytic processing of Atg32 by the mitochondrial i-AAA protease Yme1 regulates mitophagy. Autophagy 9:1828-36 (2013) doi:10.4161/auto.26281
- Tal R et al. Aup1p, a yeast mitochondrial protein phosphatase homolog, is required for efficient stationary phase mitophagy and cell survival. J Biol Chem 282:5617-24 (2007) doi:10.1074/jbc.M605940200
- Kanki T et al. A genomic screen for yeast mutants defective in selective mitochondria autophagy. Mol Biol Cell 20:4730-8 (2009) doi:10.1091/mbc.E09-03-0225
- Wang K et al. Phosphatidylinositol 4-kinases are required for autophagic membrane trafficking. J Biol Chem 287:37964-72 (2012) doi:10.1074/jbc.M112.371591
- Priault M et al. Impairing the bioenergetic status and the biogenesis of mitochondria triggers mitophagy in yeast. Cell Death Differ 12:1613-21 (2005) doi:10.1038/sj.cdd.4401697
- Nowikovsky K et al. Mdm38 protein depletion causes loss of mitochondrial K+/H+ exchange activity, osmotic swelling and mitophagy. Cell Death Differ 14:1647-56 (2007) doi:10.1038/sj.cdd.4402167
- Zhang Y et al. The role of autophagy in mitochondria maintenance: characterization of mitochondrial functions in autophagy-deficient S. cerevisiae strains. Autophagy 3:337-46 (2007) doi:10.4161/auto.4127
- Muller M et al. Synthetic quantitative array technology identifies the Ubp3-Bre5 deubiquitinase complex as a negative regulator of mitophagy. Cell Rep 10:1215-25 (2015) doi:10.1016/j.celrep.2015.01.044
- PubMed ids linked to this entry: 15947785, 17166847, 17404498, 17541427, 19619494, 19619495, 19793921, 21576396, 21757540, 22308029, 22977244, 23810512, 23897086, 24025448, 25603537, 25704822, 25753536
